MNXR131446: D-arabinose 1-dehydrogenase (NAD(+))

Reaction: NADH + Unknown = alpha-L-galactose + NAD(+)
Not balanced or not checked.
EC numbers: 1.1.1.116 (D-arabinose 1-dehydrogenase (NAD(+)))

The same reaction in each source database:
- SABIO-RK 12687: NAD+ + L-Galactose = Unknown + NADH + H+
